MAP_KINASE_KINASE_KINASE_(MAPKKK)_FAMILY_MEKK_SUBFAMILY
Arabidopsis thaliana, PlantGSEA

MAP Kinase Kinase Kinase (MAPKKK) Family ,MEKK subfamily

Collection: other

Genes (21):
- MAPKKK9 (mitogen-activated protein kinase kinase kinase 9)
- MAPKKK16 (mitogen-activated protein kinase kinase kinase 16)
- NP3 (NPK1-related protein kinase 3)
- MEKK3 (MAPK/ERK kinase kinase 3)
- MEKK1 (MAPK/ERK kinase kinase 1)
- MAPKKK13 (mitogen-activated protein kinase kinase kinase 13)
- NP2 (NPK1-related protein kinase 2)
- MAP3KA (mitogen-activated protein kinase kinase kinase 3)
- MAPKKK6 (mitogen-activated protein kinase kinase kinase 6)
- MAPKKK7 (mitogen-activated protein kinase kinase kinase 7)
- MAPKKK18 (mitogen-activated protein kinase kinase kinase 18)
- NP1 (NPK1-related protein kinase 1)
- MAPKKK21 (mitogen-activated protein kinase kinase kinase 21)
- MAPKKK19 (mitogen-activated protein kinase kinase kinase 19)
- MAPKKK5 (mitogen-activated protein kinase kinase kinase 5)
- YDA (Protein kinase superfamily protein)
- MAPKKK14 (mitogen-activated protein kinase kinase kinase 14)
- MAPKKK17 (mitogen-activated protein kinase kinase kinase 17)
- WRKY19 (protein kinase family protein)
- MAPKKK20 (mitogen-activated protein kinase kinase kinase 20)
- MAPKKK15 (mitogen-activated protein kinase kinase kinase 15)
